Caption: Metabolic pathway of endogenous ergosterol biosynthesis and exogenous lycopene biosynthesis. The solid arrows show the one-step conversions of the biosynthesis, and the dashed arrows show the several steps. crtE, crtB, and crtI are the endogenous lycopene synthesis genes. GGPP, geranylgeranyl diphosphate.
Paper: Increased Carotenoid Production by the Food Yeast Candida utilis through Metabolic Engineering of the Isoprenoid Pathway. Hiroshi Shimada, et al. Appl Environ Microbiol. 1998 Jul;64(7):2676-2680. PMC106443, F1
Pathway figure: Metabolic pathway of endogenous ergosterol biosynthesis and exogenous lycopene biosynthesis
